References for The Antibacterial Peptide Lebocin (Lebocin) Family (TC 1.C.117)
============================================================

Rao, X.J., X.X. Xu, and X.Q. Yu. (2012). Functional analysis of two lebocin-related proteins from Manduca sexta. Insect Biochem Mol Biol 42: 231-239.